Suppression of HMGB1-mediated inflammation by THBD
Organism: Homo sapiens. WikiPathways WP4479.
Classified as: signaling pathway

THBD inhibition of HMGB1 mediated pro-inflammatory pathway via proteolytic cleavage of HMGB1.

Interactions (the order is not curated; it follows the arrows of the diagram):
1. HMGB1 leads to RAGE (AGER)
2. RAGE (AGER) leads to IkKA (CHUK):IkKB (IKBKB):IkKG (IKBKG) complex
3. IkKA (CHUK):IkKB (IKBKB):IkKG (IKBKG) complex leads to IkBA (NFKBIA):RELA:NFKB1 complex
4. IkBA (NFKBIA):RELA:NFKB1 complex leads to NFKB1 [nucleus]
5. IkBA (NFKBIA):RELA:NFKB1 complex leads to IkBA (NFKBIA)
6. DNA [nucleus] -- DNA [nucleus]

Also drawn, without a connecting line: THBD; HMGB1; RELA [nucleus]

Genes and proteins (9): CHUK, IKBKB, IKBKG, NFKBIA, RELA, THBD, HMGB1, AGER, NFKB1

Diagram labels: Proteolytic cleavage; Cytosol; Nucleus; Inflammation
References:
- Gilmore TD (2006) Introduction to NF-kappaB: players, pathways, perspectives. Oncogene. PMID 17072321
- Li YH et al. (2012) The role of thrombomodulin lectin-like domain in inflammation. J Biomed Sci. PMID 22449172